Pathway: glycogen biosynthesis
Organism: Francisella tularensis subsp. tularensis (strain SCHU S4 / Schu 4)

Class: Glycan biosynthesis

Member: Glycogen synthase, gene glgA (FTT_0416), UniProt Q5NHN2, EC 2.4.1.21
  [(1->4)-alpha-D-glucosyl](n) + ADP-alpha-D-glucose = [(1->4)-alpha-D-glucosyl](n+1) + ADP + H(+) [RHEA:18189]
  Evidence for the pathway: by sequence model
Member: 1,4-alpha-glucan branching enzyme GlgB, gene glgB (FTT_0413c), UniProt Q5NHN4, EC 2.4.1.18
  Transfers a segment of a (1->4)-alpha-D-glucan chain to a primary hydroxy group in a similar glucan chain.
  Function: Catalyzes the formation of the alpha-1,6-glucosidic linkages in glycogen by scission of a 1,4-alpha-linked oligosaccharide from growing alpha-1,4-glucan chains and the subsequent attachment of the oligosaccharide to the alpha-1,6 position.
  Evidence for the pathway: by sequence model
